MNXR187470: reaction in the MetaNetX namespace

Reaction: D-glucose (MNXM1364061) + a non glucosylated D-glucose acceptor (MNXM96067) = Beta-D-glucosides (MNXM729760) + H2O (WATER)
Not balanced or not checked.
Compounds:
- D-glucose (MNXM1364061; chebi:4167), C6H12O6, charge 0, SMILES OC[C@H]1OC(O)[C@H](O)[C@@H](O)[C@@H]1O
- a non glucosylated D-glucose acceptor (MNXM96067; metacycM:Non-Glucosylated-Glucose-Acceptors), H4O*, charge 0, SMILES [H]O[*]([H])([H])[H]
- Beta-D-glucosides (MNXM729760; seedM:cpd22453), C6H11O6*, charge 0, SMILES [*]O[C@@H]1O[C@H](CO)[C@@H](O)[C@H](O)[C@H]1O
- H2O (WATER; mnx:WATER), H2O, charge 0, SMILES [H]O[H]

The same reaction in each source database:
- ModelSEED rxn47486: H2O + Beta-D-glucosides = D-Glucose + Non-Glucosylated-Glucose-Acceptors
